L-tryptophan biosynthesis

Organism: Escherichia coli K-12 MG1655
Source: EcoCyc 27.1

Identifier: TRPSYN-PWY
Pathway class: Tryptophan Biosynthesis
Part of: superpathway of L-tryptophan biosynthesis
Linked pathways: L-serine -> serine/threonine:Na+ symporter; chorismate -> chorismate biosynthesis I
Evidence: experimental

Summary:
General Background

In Escherichia coli tryptophan is biosynthesized from chorismate, the principal common precursor of the aromatic amino acids tryptophan, tyrosine and phenylalanine, as well as the essential compounds tetrahydrofolate, ubiquinone-8, menaquinone-8 and enterobactin (enterochelin), as shown in the superpathway of chorismate metabolism. Five genes encode five enzymes that catalyze tryptophan biosynthesis from chorismate. The five genes trpE trpD trpC trpB trpA form a single transcription unit, the trp operon. A weak internal promoter also exists within the trpD structural gene that provides low, constitutive levels of mRNA, although its exact physiological function is unclear [PMID 6305961].

Two of the genes in the trp operon encode bifunctional enzymes, each containing two independent catalytic domains. Thus, a total of seven catalytic domains are involved in tryptophan biosynthesis. The two bifunctional enzymes encoded by trp D and trpC appear to have arisen from ancestral gene fusion events with trpG and trpF, respectively. Gene trpG which encodes a glutamine amidotransferase subunit of anthranilate synthase and gene trpF which encodes a phosphoribosyl-anthranilate isomerase exist separately in some organisms. Two hetromultimeric, α2β2 protein complexes participate in the pathway, anthranilate synthase formed from the products of genes trpD and trpE and tryptophan synthase formed from the products of genes trpA and trpB. Reviewed in [PMID 15262409, 12966138].

About This Pathway

The two last steps in this pathway are catalyzed by a single enzyme, tryptophan synthase, which is composed of two α and two β subunits (E.C. reaction 4.2.1.20). However, it has been shown that each of the subunits is responsible for catalyzing an individual step, and is able to catalyze that step on its own. Thus, the activity of tryptophan synthase was divided into two individual steps in the pathway, each catalyzed by the corresponding subunit. Indole is not a free intermediate, it is transferred between subunits within the enzyme complex [PMID 1899028]. Evidence suggests that exogenous serine [PMID 9852024] and indole [PMID 1917834] may also contribute to tryptophan biosynthesis.

The rate-limiting step in this pathway has not been fully defined. A spontaneous enol/keto tautomerization of 1-(o-carboxyphenylamino-1'-deoxyribulose-5'-phosphate has been postulated as rate-limiting in the pathway, but it remains to be proven [PMID 7727401]. In addition, chorismate synthase (see chorismate biosynthesis I) has been proposed as a rate limiting enzyme in the common aromatic pathway (see the superpathway links below) based upon its apparently constitutive synthesis and its relatively low specific activity in cell extracts (see EcoSal reference below).

The biosynthesis of tryptophan is an energetically costly process due to its requirement for D-erythrose-4-phosphate, phosphoenolpyruvate and ATP for chorismate biosynthesis, as well as glutamine, phosphoribosyl pyrophosphate and serine for the conversion of chorismate to tryptophan. The pathway is therefore highly regulated at multiple levels and its regulation has been studied in great detail. Transcriptional regulation by repression is mediated by tryptophan binding to the trp repressor, a product of the unlinked trpR gene. Regulation also occurs by a complex transcriptional attenuation mechanism involving synthesis of the tryptophan-containing leader peptide encoded by gene trpL, mediated by the availability of tryptophan-charged tRNAtrp (see EcoCyc transcription unit page TU00067 for a detailed summary of trp operon transcriptional regulation mechanisms). Post-translational regulation occurs by allosteric feedback inhibiton of anthranilate synthase by tryptophan. Reviewed in [PMID 15262409, 12966138, 17601995].

The homologous tryptophan operon of Salmonella enterica subsp. enterica serovar Typhimurium (Salmonella typhimurium) has also been well studied and the tryptophan biosynthetic pathway shown here also applies to this organism.

Review: Pittard, J. and J. Yang (2008) "Biosynthesis of the Aromatic Aminio Acids." EcoSal 3.6.1.8

Reactions in order:
1. chorismate + L-glutamine => H+ + anthranilate + pyruvate + L-glutamate (EC 4.1.3.27; ANTHRANSYN-RXN)
   enzyme: anthranilate synthase, encoded by trpD (b1263) + trpE (b1264); cofactors: Mg2+; inhibited by 7-methyl-L-tryptophan (competitive), L-tryptophan (noncompetitive), L-tryptophan (competitive); Km chorismate 1.2 µM, chorismate 5.5 µM; evidence: experimental, PMID 4886289. Note: Both tryptophan and 7-methyltryptophan are competitive inhibitors with respect to chorismate [PMID 5333199, 4904235].
2. anthranilate + 5-phospho-α-D-ribose 1-diphosphate => N-(5-phosphoribosyl)-anthranilate + diphosphate (EC 2.4.2.18; PRTRANS-RXN)
   enzyme: anthranilate phosphoribosyl transferase, encoded by trpD (b1263); Km anthranilate 0.58 µM, 5-phospho-α-D-ribose 1-diphosphate 50 µM; evidence: experimental, PMID 2428387. Note: Tryptophan is a competitive inhibitor with respect to 5-phosphoribosyl 1-pyrophosphate. The Ki for this inhibition is 0.5 µM [PMID 2428387].
3. N-(5-phosphoribosyl)-anthranilate => 1-(o-carboxyphenylamino)-1'-deoxyribulose 5'-phosphate (EC 5.3.1.24; PRAISOM-RXN)
   enzyme: phosphoribosylanthranilate isomerase, encoded by trpC (b1262); evidence: experimental, PMID 4865047, 7727401. Note: The N-(5'-phosphoribosyl)-anthranilate isomerase reaction catalyzed by TrpC is an intramolecular redox reaction, also known as an Amadori rearrangement. The proposed mechanism favors the direction of 1-(o-carboxyphenylamino)-1'-deoxyribulose-5'-phosphate formation (in [PMID 7727401]).
4. H+ + 1-(o-carboxyphenylamino)-1'-deoxyribulose 5'-phosphate => (1S,2R)-1-C-(indol-3-yl)glycerol 3-phosphate + CO2 + H2O (EC 4.1.1.48; IGPSYN-RXN)
   enzyme: indole-3-glycerol phosphate synthase, encoded by trpC (b1262); inhibited by 3-methylanthranilate, 5-methylanthranilate, anthranilate, 5-fluoroanthranilate, 4-methylanthranilate, rCdRP; Km 1-(o-carboxyphenylamino)-1'-deoxyribulose 5'-phosphate 5 µM; evidence: experimental, PMID 5332729. Note: In the indole-glycerol phosphate synthase reaction catalyzed by TrpC the substrate 1-(o-carboxyphenylamino)-1'-deoxyribulose-5'-phosphate undergoes an irreversible ring closure to yield indole-3-glycerol-phosphate, carbon dioxide and water (in [PMID 9605328]).  No cofactors or metal ions have been identified as essential for catalysis [PMID 2494074].
5. (1S,2R)-1-C-(indol-3-yl)glycerol 3-phosphate <=> indole + D-glyceraldehyde 3-phosphate (EC 4.1.2.8; RXN0-2381)
   enzyme: indoleglycerol phosphate aldolase, encoded by trpA (b1260); inhibited by indolepropanol phosphate (competitive); evidence: experimental, PMID 2888759, 13696310. Note: This partial reaction catalyzed by the α subunit alone is reversible, while the overall physiological reaction catalyzed by the α2β2 tryptophan synthase complex is not (in [PMID 1899028]).  The reverse partial reaction (indoleglycerol phosphate synthesis) catalyzed by either the α2β2 complex [PMID 949971], or the α subunit [PMID 949972], has been subjected to steady-state kinetic analysis to define the reaction mechanism.
6. indole + L-serine => L-tryptophan + H2O (EC 4.2.1.122; RXN0-2382)
   enzyme: tryptophan synthase, encoded by trpB (b1261); cofactors: pyridoxal 5'-phosphate; evidence: experimental, PMID 2021608. Note: In this reaction indole condenses with L-serine to produce L-tryptophan. The ability of the isolated, purified holo-β2-subunit of tryptophan synthase (containing two molecules of pyridoxal 5'-phosphate bound per dimer) to catalyze this reaction was shown in experiments that compared the activities of native holo-β2-subunit and holo-β2-subunit proteolytically nicked at E-296 [PMID 2021608].  This β subunit-catalyzed partial reaction is considered to be practically irreversible (in [PMID 1899028]).

Genes (5): trpD, trpE, trpC, trpA, trpB
